MNXR155671: 2'-Deoxyadenosine 5'-monophosphate phosphohydrolase

Reaction: Deoxyadenosine + phosphate = dAMP + H2O
Not balanced or not checked.
Compounds:
- Deoxyadenosine (MNXM1092759; biggM:dadsn)
- phosphate (MNXM9; chebi:43474), HO4P, charge -2, SMILES [H]OP(=O)([O-])[O-]
- dAMP (MNXM432; chebi:58245), C10H12N5O6P, charge -2, SMILES NC1=NC=NC2=C1N=CN2[C@H]1C[C@H](O)[C@@H](COP(=O)([O-])[O-])O1
- H2O (WATER; mnx:WATER), H2O, charge 0, SMILES [H]O[H]

The same reaction in each source database:
- BiGG DAMPPH (2'-Deoxyadenosine 5'-monophosphate phosphohydrolase): Phosphate + Deoxyadenosine = DAMP C10H12N5O6P + H2O H2O
